kcnk1b (ZFIN:ZDB-GENE-090312-78)
Organism: Danio rerio
Type: Gene Ontology causal activity model

Annotated activities:
- kcnk1b acts causally upstream of or within heart process [mutant phenotype: PMID 27103460]
- kcnk1b has potassium channel activity [direct assay: PMID 27103460]